Reaction: tetradecanal + H(+) = tridecane + carbon monoxide(1+)
Mass and charge balanced.

The same reaction in each source database:
- ModelSEED: H+ + tetradecanal = CO + Tridecane

Names: RXNQT-4232.c

Source identifiers: ModelSEED rxn37844
MetaNetX MNXR182491
